Reaction: NADP+ + Isocitrate <-> H+ + NADPH + CO2 + 2-Oxoglutarate (SABIO-RK) (part 4 of 4)

Zea mays: isocitrate dehydrogenase (NADP+) (EC 1.1.1.42). Source: Purification, properties, and kinetic observations on the isoenzymes of NADP isocitrate dehydrogenase of maize (PMID 10847).
  NADP+ + Isocitrate => CO2 + NADPH + 2-Oxoglutarate + H+; tissue seed; rate law Michaelis-Menten; pH 7.4, 23 °C; concentration(Isocitrate) 0 to 0.002 M, concentration(NADP+) 0.001 M, Km(Isocitrate) 3.1e-06 M
  NADP+ + Isocitrate => 2-Oxoglutarate + H+ + NADPH + CO2; tissue seed; rate law Michaelis-Menten; pH 7.4, 23 °C; Km(NADP+) 6.25e-06 M, concentration(NADP+) 0 to 0.001 M, concentration(Isocitrate) 0.002 M
  Isocitrate + NADP+ => NADPH + 2-Oxoglutarate + H+ + CO2; tissue seed; rate law Michaelis-Menten; pH 7.4, 23 °C; Km(Isocitrate) 1.7e-06 M, concentration(NADP+) 0.001 M, concentration(Isocitrate) 0 to 0.002 M
  Isocitrate + NADP+ => NADPH + 2-Oxoglutarate + CO2 + H+; tissue seed; rate law Michaelis-Menten; pH 7.4, 23 °C; concentration(Isocitrate) 0.002 M, Km(NADP+) 3e-06 M, concentration(NADP+) 0 to 0.001 M